Pathway figure: A planned pathway to angularly substituted trans-decalins by a metallacycle-mediated cross-coupling process
Paper: Synthesis of Angularly Substituted trans-Fused Decalins by a Metallacycle-Mediated Annulative Cross-Coupling Cascade. Haruki Mizoguchi, et al. Angew Chem Int Ed Engl. ;55(42):13099-13103. PMC5056368, F2
